Tetrahydrogeranylgeranyl diphosphate (cpd17570) in ModelSEED biochemistry

formula C20H38O7P2, charge -2; SMILES CC(C)=CCC[C@@H](C)CCC[C@@H](C)CCC/C(C)=C/COP(=O)([O-])OP(=O)([O-])O; InChIKey VZBGWADXUJSBTI-PYDDKJGSSA-L

Synonyms: tetrahydroGGPP; tetrahydrogeranylgeranyl pyrophosphate; tetrahydrogeranylgeranyl-PP

KEGG C17440; MetaCyc CPD-7003

Formed in:
- NADPH + H+ + Dihydrogeranylgeranyl diphosphate => NADP + Tetrahydrogeranylgeranyl diphosphate (rxn14094, EC 1.3.1.-)
Consumed in:
- NADPH + H+ + Tetrahydrogeranylgeranyl diphosphate => NADP + Phytyl diphosphate (rxn14261, EC 1.3.1.-)